Uba3 (MGI:MGI:1341217)
GO-CAM causal activity model. Organism: Mus musculus.

Annotated activities:
- Uba3 has NEDD8 activating enzyme activity [PMID 11696557]
- Uba3 acts causally upstream of or within regulation of cell cycle [PMID 11696557]
- Uba3 acts causally upstream of or within mitotic cell cycle [PMID 11696557]
- Uba3 acts causally upstream of or within endomitotic cell cycle [PMID 11696557]